Levofloxacin
Rattus norvegicus, Comparative Toxicogenomics Database, MeSH D064704

Levofloxacin results in decreased expression of mRNA:
- Abhd1, Acsf2, Acsl5, Actg1, Acy1, Afp, Aldh1b1, Anxa1, Anxa2, Ap1s1, Aspa, Atp6v0e2, Bst2, C2cd2, Ca14, Ccdc80, Cdk1, Cdkn3, Cgn, Cks2, Cmbl, Ddc, Ddhd1, Dnajc9, Dnph1, Dtymk, Dut, Elovl5, Ephx1, Ergic1, Fkbp4, Flna, Gclc, Gpd1, Hacd3, Haus4, Hmgb2, Hmgn2, Htatip2, Kpna2, Kpnb1, Krt18, Lcmt1, Lmnb1, Lmo7, Manba, Nedd9, Nfe2l2, Osbpl1a, Palmd, Plgrkt, Plin3, Plp2, Ppif, Ppp1r14a, Prkag2, Pttg1, Rmdn2, Rnf4, Rpa1, Rrm2, Rsrp1, Serpinh1, Sfpq, Slc17a3, Spa17, Srxn1, Ssx2ip, Steap3, Stmn1, Tcirg1, Tjp2, Tkt, Tnfrsf9, Tpm3, Tstd3, Tuba1c, Tubb4b, Tubb5, Tubb6, Vim, Xpo1 (PMID 24136188)

Levofloxacin results in increased expression of mRNA:
- Angptl6, Arl4a, Atg2b, Btg1, C4b, C5, C5l1, C8h11orf65, Ccdc6, Cd302, Cdc42ep4, Cebpb, Cfhr1, Chpt1, Clec14a, Cpt1a, Cyp27a1, Cyp4b1, Cyp51, Edem1, Enc1, Erg28, Fgl1, Fkbp5, Fndc3b, Fzd8, Gas6, Glyatl2, Herpud1, Idi1, Il6r, Ip6k2, Ivns1abp, Klf15, Klf9, Lbp, Lpin1, Lurap1l, Mfsd2a, Nampt, Nfkbia, Nfkbiz, Nrbp2, Nudt4, Nupr1, Omd, Pbld1, Pid1, Pigu, Pla2g12a, Polg2, Ppcs, Proser2, Prxl2b, Rapgef4, Retreg1, Rnd2, Rnpepl1, Rxra, Sc5d, Sdc4, Serpina11, Sesn2, Sh3bp5, Slc13a3, Slc38a2, Stat3, Sumf1, Synrg, Syvn1, Tef, Tmem176b, Tmem38b, Tob2, Tsc22d3, Usp2, Vcam1, Vmp1, Wasl, Wipi1, Zfp354a, Zfp446 (PMID 24136188)

Levofloxacin results in increased expression of:
- Ifng (PMID 24136188)
